EC 2.7.7.9: UTP-glucose-1-phosphate uridylyltransferase (BRENDA) (part 4 of 7)
Reaction: UTP + alpha-D-glucose 1-phosphate = diphosphate + UDP-glucose

Protein in Rattus norvegicus: different isoforms in different tissues [Sadurska 1978]; studied in [Turnquist 1973]
Reaction and mechanism in Rattus norvegicus: UTP + alpha-D-glucose 1-phosphate = diphosphate + UDP-glucose (mechanism) [Turnquist 1973]
Natural substrates and products in Rattus norvegicus: UTP + alpha-D-glucose 1-phosphate <=> diphosphate + UDP-glucose (product: activation of glucosyl residues for glycogen synthesis, participates in synthesis of numerous compounds including cell wall polymers in higher plants and microorganisms, starch, trehalose, glycosides, glycolipids, heparin, microbial antigens, lactose, glucuronides, and rhamnose) [Turnquist 1973]
Substrates and products in Rattus norvegicus: UTP + alpha-D-glucose 1-phosphate <=> diphosphate + UDP-glucose (highly specific for UTP) [Sadurska 1978]; UTP + alpha-D-glucose 1-phosphate <=> diphosphate + UDP-glucose [Turnquist 1973]
Metals and ions in Rattus norvegicus: Co2+ (activation) [Sadurska 1978]; Co2+ (no effect on liver enzyme form I, 2fold activation of enzyme form from sublingual gland, inhibition of enzyme form from submandibular gland) [Sadurska 1978]; Mg2+ (activation) [Sadurska 1978]; Mn2+ (activation) [Sadurska 1978, Turnquist 1973]; Ni2+ (no effect) [Sadurska 1978]; Co2+ (about 25% as effective as Mg2+) [Turnquist 1973]; Mg2+ (requirement) [Turnquist 1973]; Mn2+ (about 25% as effective as Mg2+) [Turnquist 1973]; Ni2+ (about 25% as effective as Mg2+) [Turnquist 1973]
Activators (+) in Rattus norvegicus: Co2+ (no effect on liver enzyme form I, 2fold activation of enzyme form from sublingual gland, inhibition of enzyme form from submandibular gland) [Sadurska 1978]; rat mammary gland enzyme seems to undergo structural changes that lead to a more active form [Turnquist 1973]
Inhibitors (-) in Rattus norvegicus: Cd2+ [Sadurska 1978]; Co2+ (no effect on liver enzyme form I, 2fold activation of enzyme form from sublingual gland, inhibition of enzyme form from submandibular gland) [Sadurska 1978]; diphosphate (product inhibition) [Sadurska 1978, Turnquist 1973]; Ni2+ [Sadurska 1978]; UDP-glucose (product inhibition) [Sadurska 1978]
Ki in Rattus norvegicus: inhibition constants of various organisms [Turnquist 1973]
KM in Rattus norvegicus: kinetic parameters of various organisms, pH 8.0, overview [Turnquist 1973]
Localisation in Rattus norvegicus: cytosol [Sadurska 1978]; nucleus [Sadurska 1978]; cytosol (predominantly, plant or animal cells) [Turnquist 1973]
Source tissue in Rattus norvegicus: liver (2 forms) [Sadurska 1978]; salivary gland (1 form) [Sadurska 1978]; sublingual gland [Sadurska 1978]; submandibular gland [Sadurska 1978]; adipose tissue [Turnquist 1973]; liver [Turnquist 1973]; mammary gland [Turnquist 1973]; tissue distribution [Turnquist 1973]; most abundant in tissues which display active polysaccharide synthesis [Turnquist 1973]; muscle [Turnquist 1973]
Molecular weight in Rattus norvegicus: 300000 Da [Sadurska 1978]; 450000 Da (mammary gland) [Turnquist 1973]
pH optimum in Rattus norvegicus: 7.5-9 [Turnquist 1973]
Purification in Rattus norvegicus: salivary glands: 1 enzyme form, liver: 2 enzyme forms [Sadurska 1978]; partial [Turnquist 1973]

Protein in Sorghum bicolor: cv. Rox Orange [Gustafson 1972]
Reaction and mechanism in Sorghum bicolor: UTP + alpha-D-glucose 1-phosphate = diphosphate + UDP-glucose (sequential ordered bi bi reaction mechanism) [Gustafson 1972]
Substrates and products in Sorghum bicolor: diphosphate + CDP-glucose -> CTP + alpha-D-glucose 1-phosphate (no activity) [Gustafson 1972]; diphosphate + GDP-glucose -> GTP + alpha-D-glucose 1-phosphate (no activity) [Gustafson 1972]; diphosphate + TDP-glucose <=> TTP + alpha-D-glucose 1-phosphate (poor substrate) [Gustafson 1972]; no activity with ADP-glucose [Gustafson 1972]; no activity with ATP, CTP, and GTP [Gustafson 1972]; no activity with TPP [Gustafson 1972]; UTP + alpha-D-glucose 1-phosphate <=> diphosphate + UDP-glucose (highly specific for UTP; product: specific for UDP-glucose) [Gustafson 1972]; UTP + alpha-D-glucose 1-phosphate <=> diphosphate + UDP-glucose (reverse reaction: highly specific for UDP-glucose; product: specific for UDP-glucose) [Gustafson 1972]
Metals and ions in Sorghum bicolor: Co2+ (activation) [Gustafson 1972]; Co2+ (Co2+ in excess of diphosphate-concentration inhibits) [Gustafson 1972]; Mg2+ (requirement) [Gustafson 1972]; Mg2+ (increasing MgSO4 concentrations shift the apparent equilibrium toward UDP-glucose synthesis) [Gustafson 1972]; Mg2+ (Mg-diphosphate is the actual substrate) [Gustafson 1972]; Mn2+ (activation) [Gustafson 1972]; Mn2+ (UDP-glucose synthesis: Mn2+ in excess of diphosphate-concentration inhibits) [Gustafson 1972]; Mn2+ (about 25% as effective as Mg2+) [Gustafson 1972]; requirement for divalent cations [Gustafson 1972]
Activators (+) in Sorghum bicolor: 2-mercaptoethanol [Gustafson 1972]; no activation by 3-phosphoglycerate [Gustafson 1972]; no activation by fructose 1,6-bisphosphate, fructose 6-phosphate, phosphoenolpyruvate or p-hydroxymandelonitrile-beta-D-glucopyranoside [Gustafson 1972]
Inhibitors (-) in Sorghum bicolor: alpha-D-glucose 1-phosphate (product inhibition) [Gustafson 1972]; Co2+ (in excess of diphosphate-concentration, activates at lower concentrations) [Gustafson 1972]; Mg-diphosphate (product inhibition) [Gustafson 1972]; Mn2+ (in excess of diphosphate-concentration, activates at lower concentrations) [Gustafson 1972]; UDP-glucose (product inhibition) [Gustafson 1972]; UTP (product inhibition) [Gustafson 1972]
Ki in Sorghum bicolor: 0.05 mM for UDP-D-glucose (pH 8.5, 37°C) [Gustafson 1972]; 0.104 mM for UTP (pH 8.5, 37°C) [Gustafson 1972]
KM in Sorghum bicolor: kinetics [Gustafson 1972]; 0.03 mM for UTP (pH 8.5, 37°C) [Gustafson 1972]; 0.03-0.048 mM for alpha-D-glucose 1-phosphate (pH 8.5, 37°C) [Gustafson 1972]; 0.05-0.066 mM for UDP-glucose [Gustafson 1972]; 0.054 mM for diphosphate (pH 8.5, 37°C) [Gustafson 1972]
Specific activity in Sorghum bicolor: 1200 µmol/min/mg (purified enzyme) [Gustafson 1972]
Source tissue in Sorghum bicolor: seedling (etiolated) [Gustafson 1972]
pH optimum in Sorghum bicolor: 7-9 (pyrophosphorolysis) [Gustafson 1972]; 8-9 (UDP-glucose synthesis) [Gustafson 1972]
pH range in Sorghum bicolor: 7-9 (about 75% of maximal activity at pH 7.0 and maximal activity at pH 9.0) [Gustafson 1972]
Temperature optimum in Sorghum bicolor: 37 °C (assay at) [Gustafson 1972]

Protein in Bifidobacterium bifidum: studied in [Lee 1978, Lee 1979]; ugpA (M4M6L5) [De Bruyn 2013]
Substrates and products in Bifidobacterium bifidum: UDP-glucose and UDP-galactose pyrophosphorolysis activity in Bifidobacterium bifidum are catalyzed by a single enzyme protein [Lee 1978, Lee 1979]; UTP + alpha-D-galactose 1-phosphate <=> diphosphate + UDP-galactose [Lee 1978]; UTP + alpha-D-glucose 1-phosphate <=> diphosphate + UDP-glucose [Lee 1978]; diphosphate + UDP-xylose <=> UTP + D-xylose 1-phosphate (reaction at 10% the rate of UDP-glucose or UDP-galactose pyrophosphorolysis) [Lee 1979]; UTP + alpha-D-galactose 1-phosphate <=> diphosphate + UDP-galactose (at the same rate as UDP-glucose) [Lee 1979]; UTP + alpha-D-glucose 1-phosphate <=> diphosphate + UDP-glucose (reaction at the same rate as UDP-galactose) [Lee 1979]; the activity of UgpA toward glucose 1-phosphate is about 33fold higher than that toward galactose 1-phosphate [De Bruyn 2013]; UTP + alpha-D-galactose 1-phosphate -> diphosphate + UDP-alpha-D-galactose [De Bruyn 2013]; UTP + alpha-D-glucose 1-phosphate -> diphosphate + UDP-alpha-D-glucose [De Bruyn 2013]
Metals and ions in Bifidobacterium bifidum: Mg2+ (requirement) [Lee 1979]
Activators (+) in Bifidobacterium bifidum: 3-phosphoglycerate (slight activation) [Lee 1979]; D-erythrose 4-phosphate (slight activation) [Lee 1979]; D-fructose 6-phosphate (slight activation) [Lee 1979]
Inhibitors (-) in Bifidobacterium bifidum: alpha-D-galactose 1-phosphate [Lee 1979]; alpha-D-glucose 1-phosphate (UDP-glucose pyrophosphorolysis) [Lee 1979]; D-galactose 6-phosphate (UDP-glucose pyrophosphorolysis) [Lee 1979]; UDP-galactose (UDP-glucose pyrophosphorolysis) [Lee 1979]; UDP-glucose (UDP-galactose pyrophosphorolysis or UDP-glucose synthesis) [Lee 1979]; UDP-xylose [Lee 1979]; UTP (UDP-glucose pyrophosphorolysis) [Lee 1979]
Specific activity in Bifidobacterium bifidum: 15.2 µmol/min/mg (purified enzyme) [Lee 1978, Lee 1979]; 0.4 µmol/min/mg (substrate alpha-D-glucose 1-phosphate, pH 6.5, 37°C) [De Bruyn 2013]; 13 µmol/min/mg (substrate alpha-D-glucose 1-phosphate, pH 6.5, 37°C) [De Bruyn 2013]
Subunits in Bifidobacterium bifidum: tetramer (4 * 51000, SDS-PAGE) [Lee 1979]; x * 55000, calculated [De Bruyn 2013]
Molecular weight in Bifidobacterium bifidum: 51000 Da (4 * 51000, SDS-PAGE) [Lee 1979]; 200000 Da (gel filtration) [Lee 1979]; 55000 Da (x * 55000, calculated) [De Bruyn 2013]
pH optimum in Bifidobacterium bifidum: 5.5-7 (broad) [Lee 1979]
Temperature optimum in Bifidobacterium bifidum: 37 °C (assay at) [Lee 1978, Lee 1979]
Thermal stability in Bifidobacterium bifidum: 40 °C (15 min, 10% loss of activity) [Lee 1978]; 47 °C (t1/2: 10 min) [Lee 1978]; 60 °C (10 min, inactivation) [Lee 1978]
Cloning in Bifidobacterium bifidum: expression in Escherichia coli [De Bruyn 2013]
Purification in Bifidobacterium bifidum: over 900fold [Lee 1978]
Names used in Bifidobacterium bifidum: UgpA [De Bruyn 2013]

Protein in Hordeum vulgare subsp. vulgare: studied in [Elling 1994, Elling 1996]
Reaction and mechanism in Hordeum vulgare subsp. vulgare: UTP + alpha-D-glucose 1-phosphate = diphosphate + UDP-glucose (sequential ordered bi bi reaction mechanism) [Elling 1996]
Substrates and products in Hordeum vulgare subsp. vulgare: UTP + alpha-D-glucose 1-phosphate <=> diphosphate + UDP-glucose [Elling 1994, Elling 1996]; ATP + alpha-D-glucose 1-phosphate <=> diphosphate + ADP-glucose (13.7% of the activity with UTP) [Elling 1996]; diphosphate + CDP-glucose <=> CTP + alpha-D-glucose 1-phosphate (18.5% of the activity with UTP) [Elling 1996]; diphosphate + GDP-glucose <=> GTP + alpha-D-glucose 1-phosphate (14.3% of the activity with UTP) [Elling 1996]; substrate specificity [Elling 1996]
Metals and ions in Hordeum vulgare subsp. vulgare: Mg2+ (requirement) [Elling 1996]
Inhibitors (-) in Hordeum vulgare subsp. vulgare: diphosphate (noncompetitive to glucose 1-phosphate and UTP) [Elling 1996]; phosphate (noncompetitive to glucose 1-phosphate and UTP) [Elling 1996]; UDP-glucose (competitive to UTP, noncompetitive to glucose 1-phosphate) [Elling 1996]; UTP (competitive to UDP-glucose; product inhibition) [Elling 1996]
Ki in Hordeum vulgare subsp. vulgare: 0.015 mM for UDP-glucose (versus glucose 1-phosphate, pH 8.35, 25°C) [Elling 1996]; 0.12 mM for UDP-glucose (versus UTP, pH 8.35, 25°C) [Elling 1996]; 0.17 mM for UTP (versus UDP-glucose, pH 8.35, 25°C) [Elling 1996]; 0.213 mM for diphosphate (versus glucose 1-phosphate, pH 8.35, 25°C) [Elling 1996]; 0.95 mM for diphosphate (versus UTP, pH 8.35, 25°C) [Elling 1996]; 10.9 mM for phosphate (versus UTP, pH 8.35, 25°C) [Elling 1996]; 12.2 mM for phosphate (versus glucose 1-phosphate, pH 8.35, 25°C) [Elling 1996]
KM in Hordeum vulgare subsp. vulgare: kinetics [Elling 1996]; 0.074 mM for alpha-D-glucose 1-phosphate (pH 8.35,25°C) [Elling 1996]; 0.093 mM for UTP (pH 8.35, 25°C) [Elling 1996]; 0.17 mM for diphosphate (pH 8.35, 25°C) [Elling 1996]; 0.19 mM for UDP-glucose (pH 8.35, 25°C) [Elling 1996]
Source tissue in Hordeum vulgare subsp. vulgare: seedling (germinated, malt) [Elling 1994, Elling 1996]
Subunits in Hordeum vulgare subsp. vulgare: monomer (1 * 54000, SDS-PAGE) [Elling 1994]
Molecular weight in Hordeum vulgare subsp. vulgare: 51000 Da (gel filtration) [Elling 1994]; 54000 Da (1 * 54000, SDS-PAGE) [Elling 1994]
pH optimum in Hordeum vulgare subsp. vulgare: 6.5-7.5 [Elling 1994]; 8.35 (assay at) [Elling 1996]
Temperature optimum in Hordeum vulgare subsp. vulgare: 25 °C (assay at) [Elling 1996]
Temperature range in Hordeum vulgare subsp. vulgare: 25-60 °C [Elling 1994]
pH stability in Hordeum vulgare subsp. vulgare: 6-8.5 (47 h, 25°C, 0.1 mg/ml bovine serum albumin, 5% loss of activity. Without bovine serum albumin: 80% or 60% loss of activity within 30 h at pH 6 or pH 6.5, respectively, t1/2: 30 h at pH 7.5 and pH 8.5) [Elling 1994]
Thermal stability in Hordeum vulgare subsp. vulgare: 37 °C (30 h, stable at pH 8.0 with 0.1 mg/ml bovine serum albumin, without bovine serum albumin: t1/2: 7 h) [Elling 1994]
Stability in Hordeum vulgare subsp. vulgare: bovine serum albumin stabilizes [Elling 1994]
Purification in Hordeum vulgare subsp. vulgare: partial, 367fold [Elling 1994]
Application in Hordeum vulgare subsp. vulgare: synthesis (easy available enzyme can be used for synthesis of nucleotide sugars in enzymic glycoconjugate synthesis) [Elling 1996]

Protein in Acanthamoeba castellanii: Neff [Rudick 1974]
Natural substrates and products in Acanthamoeba castellanii: UTP + alpha-D-glucose 1-phosphate <=> diphosphate + UDP-glucose (enzyme is induced during amoeba encystment) [Rudick 1974]
Substrates and products in Acanthamoeba castellanii: diphosphate + CDP-glucose -> CTP + alpha-D-glucose 1-phosphate (no activity) [Rudick 1974]; diphosphate + GDP-glucose -> GTP + alpha-D-glucose 1-phosphate (no activity) [Rudick 1974]; diphosphate + TDP-glucose -> TTP + alpha-D-glucose 1-phosphate (no activity) [Rudick 1974]; no activity with ADP-glucose [Rudick 1974]; no activity with ATP, CTP, and GTP [Rudick 1974]; UTP + alpha-D-glucose 1-phosphate <=> diphosphate + UDP-glucose (highly specific for UTP; product: specific for UDP-glucose) [Rudick 1974]; UTP + alpha-D-glucose 1-phosphate <=> diphosphate + UDP-glucose (reverse reaction: highly specific for UDP-glucose; product: specific for UDP-glucose) [Rudick 1974]
Metals and ions in Acanthamoeba castellanii: Ca2+ (activation) [Rudick 1974]; Co2+ (activation) [Rudick 1974]; Mg2+ (requirement) [Rudick 1974]; Mg2+ (MgUTP is the actual substrate) [Rudick 1974]; Mg2+ (Mg-diphosphate is the actual substrate) [Rudick 1974]; requirement for divalent cations [Rudick 1974]
Inhibitors (-) in Acanthamoeba castellanii: diphosphate (product inhibition) [Rudick 1974]; UTP (product inhibition) [Rudick 1974]
KM in Acanthamoeba castellanii: 0.05-0.066 mM for UDP-glucose (pH 7.6, 37°C) [Rudick 1974]; 0.058-0.07 mM for UTP (pH 8.0, 37°C) [Rudick 1974]; 0.14-0.18 mM for alpha-D-glucose 1-phosphate [Rudick 1974]; 0.68-1 mM for alpha-D-glucose 1-phosphate (pH 8.0, 37°C) [Rudick 1974]; 2.4 mM for diphosphate (pH 7.6, 37°C) [Rudick 1974]
Specific activity in Acanthamoeba castellanii: 15.8 µmol/min/mg (purified enzyme) [Rudick 1974]
Source tissue in Acanthamoeba castellanii: cyst [Rudick 1974]; cyst (enzyme activity increases during encystment) [Rudick 1974]; trophozoite [Rudick 1974]
pH optimum in Acanthamoeba castellanii: 7.5-7.6 (pyrophosphorolysis) [Rudick 1974]; 8-9 (UDP-glucose synthesis) [Rudick 1974]
pH range in Acanthamoeba castellanii: 7.2-9.8 (about half-maximal activity at pH 7.2 and about 90% of maximal activity at pH 9.8) [Rudick 1974]
Temperature optimum in Acanthamoeba castellanii: 37 °C (assay at) [Rudick 1974]
Thermal stability in Acanthamoeba castellanii: 37 °C (30 min, stable) [Rudick 1974]

Protein in Pyrococcus horikoshii: studied in [Bais 2018]
Substrates and products in Pyrococcus horikoshii: ATP + alpha-D-glucose 1-phosphate -> diphosphate + ADP-alpha-D-glucose [Bais 2018]; CTP + alpha-D-glucose 1-phosphate -> diphosphate + CDP-alpha-D-glucose [Bais 2018]; dTTP + alpha-D-glucose 1-phosphate -> diphosphate + dTDP-alpha-D-glucose [Bais 2018]; GTP + alpha-D-glucose 1-phosphate -> diphosphate + GDP-alpha-D-glucose [Bais 2018]; UTP + alpha-D-glucose 1-phosphate -> diphosphate + UDP-alpha-D-glucose [Bais 2018]
KM in Pyrococcus horikoshii: 0.102 mM for UTP (pH 7.6, 37°C) [Bais 2018]; 0.12 mM for dTTP (pH 7.6, 37°C) [Bais 2018]; 0.184 mM for GTP (pH 7.6, 37°C) [Bais 2018]; 0.226 mM for alpha-D-glucose 1-phosphate (cosubstrate UTP, pH 7.6, 37°C) [Bais 2018]; 0.276 mM for CTP (pH 7.6, 70°C) [Bais 2018]; 0.299 mM for GTP (pH 7.6, 70°C) [Bais 2018]; 0.336 mM for ATP (pH 7.6, 70°C) [Bais 2018]; 0.341 mM for UTP (pH 7.6, 70°C) [Bais 2018]; 0.366 mM for dTTP (pH 7.6, 70°C) [Bais 2018]; 0.429 mM for CTP (pH 7.6, 37°C) [Bais 2018]; 0.68 mM for ATP (pH 7.6, 37°C) [Bais 2018]
kcat in Pyrococcus horikoshii: 0.28 s-1 for CTP (pH 7.6, 37°C) [Bais 2018]; 0.36 s-1 for GTP (pH 7.6, 37°C) [Bais 2018]; 0.37 s-1 for dTTP (pH 7.6, 37°C) [Bais 2018]; 0.4 s-1 for ATP (pH 7.6, 37°C) [Bais 2018]; 1.8 s-1 for ATP (pH 7.6, 70°C) [Bais 2018]; 1.8 s-1 for CTP (pH 7.6, 70°C) [Bais 2018]; 2 s-1 for dTTP (pH 7.6, 70°C) [Bais 2018]; 2.1 s-1 for UTP (pH 7.6, 37°C) [Bais 2018]; 2.5 s-1 for GTP (pH 7.6, 70°C) [Bais 2018]; 6.18 s-1 for alpha-D-glucose 1-phosphate (cosubstrate UTP, pH 7.6, 37°C) [Bais 2018]; 12.1 s-1 for UTP (pH 7.6, 70°C) [Bais 2018]
Storage in Pyrococcus horikoshii: 4°C, stable for weeks [Bais 2018]
Cloning in Pyrococcus horikoshii: expression in Escherichia coli [Bais 2018]

Protein in Oryza sativa: studied in [Kimura 1992]; UGP (A3QQQ3) (isoforms Ugp1 and Ugp2) [Chen 2007a]; UGP (A3QQQ3) (isoform Ugp1) [Chen 2007b]; UDPGase (Q9M4X0) (gene OsUgp2) [Huang 2011]
Natural substrates and products in Oryza sativa: isoform Ugp1 is required for callose deposition during pollen mother cell meiosis and bridges the apoplastic unloading pathway and pollen development [Chen 2007b]
Substrates and products in Oryza sativa: UTP + alpha-D-glucose 1-phosphate <=> diphosphate + UDP-glucose (reverse reaction: highly specific for UDP-glucose; product: specific for UDP-glucose) [Kimura 1992]
Function in Oryza sativa: physiological function (OsUgp2 plays an important role in pollen starch accumulation, complicated transcriptional regulation of OsUgp2. The spatio-temporal expression of the gene is mostly codetermined by the types, numbers and positions of cisregulatory elements within the promoter region) [Huang 2011]
Localisation in Oryza sativa: amyloplast [Kimura 1992]; cytosol [Kimura 1992]; Golgi membrane [Kimura 1992]
Source tissue in Oryza sativa: scutellum [Kimura 1992]; seedling (predominantly scutellum) [Kimura 1992]; both isoforms Ugp1 and Ugp2 are ubiquitously expressed throughout rice development, with Ugp1 at much higher levels than Ugp2 [Chen 2007a]; floret (highest expression of enzyme) [Chen 2007b]; pollen (high expression during anther development) [Chen 2007b]; leaf [Huang 2011]; pollen (preferential expression of gene OsUgp in maturing pollens) [Huang 2011]; root (old roots but not in young roots) [Huang 2011]; sepal [Huang 2011]; stigma [Huang 2011]
Variants in Oryza sativa: D462H (natural mutation of isoform Ugp1, D462 in rice variety B5 is replaced by H462 in rice variety TN1) [Chen 2007a]; isoform Ugp1 silencing by RNAi results in male sterility of plants. Pollen mother cells of silenced plants appear normal before meiosis, but during meiosis, normal callose deposition is disrupted and the degeneration of the tapetum and middle layer is inhibited [Chen 2007b]; generation of gain-of-function promoter-GUS fusion constructs, overview [Huang 2011]
Subunits in Oryza sativa: monomer (1 * 54000, SDS-PAGE) [Kimura 1992]
Molecular weight in Oryza sativa: 54000 Da (gel filtration) [Kimura 1992]
pI in Oryza sativa: 4.6-4.7 [Kimura 1992]
Cloning in Oryza sativa: gene OsUgp2, DNA and amino acid sequence determination and analysis, promoter sequencing and functional analysis employing deletions and gain-of-function experiments in stable transformants, and expression analysis. The spatio-temporal expression of the gene is mostly codetermined by the types, numbers and positions of cisregulatory elements within the promoter region [Huang 2011]
Names used in Oryza sativa: UDP-glucose pyrophosphorylase [Huang 2011]

Protein in Gallus gallus: studied in [Turnquist 1973, Magee 2001]
Reaction and mechanism in Gallus gallus: UTP + alpha-D-glucose 1-phosphate = diphosphate + UDP-glucose (mechanism) [Turnquist 1973]
Natural substrates and products in Gallus gallus: UTP + alpha-D-glucose 1-phosphate <=> diphosphate + UDP-glucose (product: activation of glucosyl residues for glycogen synthesis, participates in synthesis of numerous compounds including cell wall polymers in higher plants and microorganisms, starch, trehalose, glycosides, glycolipids, heparin, microbial antigens, lactose, glucuronides, and rhamnose) [Turnquist 1973]; involved in synthesis of hemagglutinin, sulfated proteoglycans, and glycogen in cartilage [Magee 2001]
Substrates and products in Gallus gallus: UTP + alpha-D-glucose 1-phosphate <=> diphosphate + UDP-glucose [Turnquist 1973, Magee 2001]
Metals and ions in Gallus gallus: Co2+ (about 25% as effective as Mg2+) [Turnquist 1973]; Mg2+ (requirement) [Turnquist 1973]; Mn2+ (activation) [Turnquist 1973]; Mn2+ (about 25% as effective as Mg2+) [Turnquist 1973]; Ni2+ (about 25% as effective as Mg2+) [Turnquist 1973]
Ki in Gallus gallus: inhibition constants of various organisms [Turnquist 1973]
Localisation in Gallus gallus: cytosol (predominantly, plant or animal cells) [Turnquist 1973]
Source tissue in Gallus gallus: mammary gland [Turnquist 1973]; tissue distribution [Turnquist 1973]; most abundant in tissues which display active polysaccharide synthesis [Turnquist 1973]; cartilage (hypertrophic and nonhypertrophic) [Magee 2001]; cell culture (of hypertrophic and nonhypertrophic cells and chondrocytes) [Magee 2001]; chondrocyte (hypertrophic and nonhypertrophic) [Magee 2001]; embryo [Magee 2001]; enzyme expression is upregulated in hypertrophic chondrocytes compared to nonhypertrophic chondrocytes, 6fold higher mRNA level [Magee 2001]; sternum [Magee 2001]
Subunits in Gallus gallus: x * 57000, about DNA sequence determination [Magee 2001]
Molecular weight in Gallus gallus: 57000 Da (x * 57000, about DNA sequence determination) [Magee 2001]
pH optimum in Gallus gallus: 7.6 (assay at) [Magee 2001]
Temperature optimum in Gallus gallus: 25 °C (assay at) [Magee 2001]
Cloning in Gallus gallus: expression in chondrocytes with or without co-transfection of HA synthase gene [Magee 2001]
Names used in Gallus gallus: UGPG-PPase [Magee 2001]

Protein in Streptococcus pneumoniae: studied in [Bonofiglio 2005]; A0A0H2ZMV4 (serotype 2) [Sharma 2020]; cap3C (Q54800) [Zavala 2017]
Natural substrates and products in Streptococcus pneumoniae: UTP + alpha-D-glucose 1-phosphate -> diphosphate + UDP-glucose [Sharma 2020, Zavala 2017]
Substrates and products in Streptococcus pneumoniae: UTP + D-glucose-1-phosphate <=> UDP-glucose + diphosphate [Bonofiglio 2005]
Metals and ions in Streptococcus pneumoniae: Mg2+ [Bonofiglio 2005]
Inhibitors (-) in Streptococcus pneumoniae: UDP (significant decrease in UGPase activity is observed at 0.002 mM UDP treatment. At 0.005 mM UDP, threefold inhibition is observed in UGPase activity in comparison to 0.1 mM. Comparative analysis of UDP treatment on blood isolate and reference D39 strain shows that 0.005 mM UDP treatments for 1 hour are effective to reduce the bacterial UGPase activity by half than in its host counterpart. UDP mediates decrease in the virulence of Streptococcus pneumoniae) [Sharma 2020]; Abacavir [Zavala 2017]; capecitabine [Zavala 2017]; decitabine [Zavala 2017]; didanosine [Zavala 2017]; stavudine [Zavala 2017]; zidovudine [Zavala 2017]
KM in Streptococcus pneumoniae: 0.19 mM for D-glucose-1-phosphate [Bonofiglio 2005]; 0.24 mM for UTP [Bonofiglio 2005]; 0.26 mM for diphosphate [Bonofiglio 2005]; 0.4 mM for UDP-glucose [Bonofiglio 2005]
Function in Streptococcus pneumoniae: drug target (UDP-mediated decrease in the virulence of Streptococcus pneumoniae. UDP is an effective inhibitor of pneumococcal UGPase) [Sharma 2020]; drug target (since the eukaryotic UDP-glucose pyrophosphorylases are completely unrelated to their prokaryotic counterparts, it is propose that the GalU enzyme is a critical target to fight the pneumococcal disease. Inactivation of the galU gene completely abolishes the formation of the capsule, and, therefore, renders the pneumococcus completely avirulent. The proposed colorimetric test is as appropriate to screen and characterize specific inhibitors of GalU enzyme in the search of antipneumococcal drugs) [Zavala 2017]; physiological function (the enzyme is absolutely required for the biosynthesis of capsular polysaccharide, the virulence factor of pneumococcus) [Zavala 2017]
Storage in Streptococcus pneumoniae: -20°C, 20% glycerol, stable at least 6 months [Bonofiglio 2005]; -20°C, the pure enzyme was stable for at least 6 months when stored in 20% glycerol [Zavala 2017]
Cloning in Streptococcus pneumoniae: expression in Escherichia coli [Bonofiglio 2005]; expression in Escherichia coli BL21 (DE3) [Zavala 2017]
Names used in Streptococcus pneumoniae: UDP-glucose pyrophosphorylase [Sharma 2020, Zavala 2017]; UGPase [Sharma 2020]; GalU [Zavala 2017]

Protein in Nostoc sp.: Q8YS18 [Kawano 2014]
Substrates and products in Nostoc sp.: diphosphate + UDP-glucose <=> UTP + alpha-D-glucose 1-phosphate [Kawano 2014]; no substrates: ATP, GTP, CTP, dTTP [Kawano 2014]; UTP + alpha-D-glucose 1-phosphate <=> diphosphate + UDP-glucose (enzyme is highly specific for both UTP and glucose 1-phosphate) [Kawano 2014]
Metals and ions in Nostoc sp.: Mg2+ (absolutely required) [Kawano 2014]
Inhibitors (-) in Nostoc sp.: ADP (in the presence of ATP or ADP, the activity decreases to about 60%) [Kawano 2014]; ATP (in the presence of ATP or ADP, the activity decreases to about 60%) [Kawano 2014]; not inhibitory: 1 mM 2-oxoglutaric acid, 3-phosphoglyceric acid, and 5-aminolevulinic acid [Kawano 2014]; NAD+ (presence of either NAD or NADP results in a decrease of activity to about 80% or 50%, respectively) [Kawano 2014]; NADP+ (presence of either NAD or NADP results in a decrease of activity to about 80% or 50%, respectively) [Kawano 2014]
KM in Nostoc sp.: 0.0424 mM for UTP (pH 7.5, 37°C) [Kawano 2014]; 0.376 mM for diphosphate (pH 7.5, 37°C) [Kawano 2014]; 0.742 mM for alpha-D-glucose 1-phosphate (pH 7.5, 37°C) [Kawano 2014]; 3.04 mM for UDP-glucose (pH 7.5, 37°C) [Kawano 2014]
kcat in Nostoc sp.: 0.6 s-1 for UTP (pH 7.5, 37°C) [Kawano 2014]; 6.35 s-1 for diphosphate (pH 7.5, 37°C) [Kawano 2014]
kcat/KM in Nostoc sp.: 0.81 mM-1 s-1 for alpha-D-glucose 1-phosphate (pH 7.5, 37°C) [Kawano 2014]; 2.09 mM-1 s-1 for UDP-glucose (pH 7.5, 37°C) [Kawano 2014]; 14.2 mM-1 s-1 for UTP (pH 7.5, 37°C) [Kawano 2014]; 15.1 mM-1 s-1 for diphosphate (pH 7.5, 37°C) [Kawano 2014]
Specific activity in Nostoc sp.: as the enzyme concentration increases from 0.0125 mM to 0.6 mM, the specific activity also increases 4fold within this range and is constant at higher concentrations [Kawano 2014]
Subunits in Nostoc sp.: x * 32600, calculated, x * 34000, SDS-PAGE of His-tagged protein [Kawano 2014]
Molecular weight in Nostoc sp.: 32600 Da [Kawano 2014]; 34000 Da [Kawano 2014]
Cloning in Nostoc sp.: expression in Escherichia coli [Kawano 2014]
Names used in Nostoc sp.: All3274 [Kawano 2014]

Protein in Triticum aestivum: L. em Thell, four different thermotolerant varieties: WH-1021, PBW-373, Raj-3765 and DBW-16 [Balan 2018]
Substrates and products in Triticum aestivum: diphosphate + UDP-glucose -> UTP + alpha-D-glucose 1-phosphate [Balan 2018]
Activators (+) in Triticum aestivum: ADP-glucose (2 mM, 2.1% stimulation) [Balan 2018]; NADP+ (2 mM, 15% stimulation) [Balan 2018]; UDP-glucose (2 mM, 18% stimulation, substrate activation) [Balan 2018]
Inhibitors (-) in Triticum aestivum: ATP (2 mM, 9.3% inhibition) [Balan 2018]; CTP (2 mM, 13% inhibition) [Balan 2018]; D-glucose 1-phosphate (2 mM, 14% inhibition) [Balan 2018]; D-glucose 6-phosphate (2 mM, 18% inhibition) [Balan 2018]; GTP (2 mM, 15% inhibition) [Balan 2018]; UTP (2 mM, 20% inhibition) [Balan 2018]
KM in Triticum aestivum: 0.9 mM for alpha-D-glucose 1-phosphate (pH 9.0, temperature not specified in the publication) [Balan 2018]; 1.66 mM for diphosphate (pH 9.0, temperature not specified in the publication) [Balan 2018]
Source tissue in Triticum aestivum: caryopsis (the specific activity of UGPase is highest 21 days after anthesis in the variety WH-1021) [Balan 2018]
Subunits in Triticum aestivum: homodimer (2 * 39000, SDS-PAGE) [Balan 2018]
Molecular weight in Triticum aestivum: 82000 Da (gel filtration) [Balan 2018]
pH optimum in Triticum aestivum: 8.5 [Balan 2018]
Temperature optimum in Triticum aestivum: 35 °C [Balan 2018]
Temperature range in Triticum aestivum: 30-40 °C (30°C: about 40% of maximal activity, 40°C: about 60% of maximal activity) [Balan 2018]
Thermal stability in Triticum aestivum: 50 °C (1 h, stable up to 50°C) [Balan 2018]; 65 °C (1 90% loss of activity) [Balan 2018]
Storage in Triticum aestivum: 0-4°C, stable for 10 days [Balan 2018]
Purification in Triticum aestivum: enzyme from variety WH-1021 [Balan 2018]
Names used in Triticum aestivum: UDP-glucose pyrophosphorylase [Balan 2018]; UGPase [Balan 2018]

References:
[Lee 1978] Lee, L.J.; Kimura, A.; Tochikura, T. Presence of a single enzyme catalyzing the pyrophosphorolysis of UDP-glucose and UDP-galactose in Bifidobacterium bifidum (1978), Biochim. Biophys. Acta, 527, 301-304.
[Lee 1979] Lee, L.J.; Kimura, A.; Tochikura, T. Purification and properties of UDP-glucose (UDP-galactose) pyrophosphorylase from Bifidobacterium bifidum (1979), J. Biochem., 86, 923-928.
[Kimura 1992] Kimura, S.; Mitsui, T.; Matsuoka, T.; Igaue, I. Purification, characterization and localization of rice UDP-glucose pyrophosphorylase (1992), Plant Physiol. Biochem., 30, 683-693.
[Sadurska 1978] Sadurska, B.; Szymczyk, T. Properties of UDPG pyrophosphorylase from rat salivary glands and liver (1978), Arch. Oral Biol., 23, 639-646.
[Elling 1994] Elling, L.; Kula, M.R. Purification of UDP-glucose pyrophosphorylase from germinated barley (malt) (1994), J. Biotechnol., 34, 157-163.
[Gustafson 1972] Gustafson, G.L.; Gander, J.E. Uridine diphosphate glucose pyrophosphorylase from Sorghum vulgare. Purification and kinetic properties (1972), J. Biol. Chem., 247, 1387-1397.
[Rudick 1974] Rudick, V.L.; Weisman, R.A. Uridine diphosphate glucose pyrophosphorylase of Acanthamoeba castellanii. Purification, kinetic, and developmental studies (1974), J. Biol. Chem., 249, 7832-7840.
[Turnquist 1973] Turnquist, R.L.; Hansen, R.G. Uridine diphosphoryl glucose pyrophosphorylase (1973), The Enzymes, 3rd. Ed. (Boyer, P. D. , ed. ), 8, 51-71.
[Elling 1996] Elling, L. Kinetic characterization of UDP-glucose pyrophosphorylase from germinated barley (malt) (1996), Phytochemistry, 42, 955-960.
[Magee 2001] Magee, C.; Nurminskaya, M.; Linsenmayer, T.F. UDP-glucose pyrophosphorylase: up-regulation in hypertrophic cartilage and role in hyaluronan synthesis (2001), Biochem. J., 360, 667-674.
[Bonofiglio 2005] Bonofiglio, L.; Garcia, E.; Mollerach, M. Biochemical characterization of the pneumococcal glucose 1-phosphate uridylyltransferase (GalU) essential for capsule biosynthesis (2005), Curr. Microbiol., 51, 217-221.
[Chen 2007a] Chen, R.; Zhao, X.; Shao, Z.; Zhu, L.; He, G. Multiple isoforms of UDP-glucose pyrophosphorylase in rice (2007), Physiol. Plant., 129, 725-736.
[Chen 2007b] Chen, R.; Zhao, X.; Shao, Z.; Wei, Z.; Wang, Y.; Zhu, L.; Zhao, J.; Sun, M.; He, R.; He, G. Rice UDP-glucose pyrophosphorylase1 is essential for pollen callose deposition and its cosuppression results in a new type of thermosensitive genic male sterility (2007), Plant Cell, 19, 847-861.
[Huang 2011] Huang, Z.; Gan, Z.; He, Y.; Li, Y.; Liu, X.; Mu, H. Functional analysis of a rice late pollen-abundant UDP-glucose pyrophosphorylase (OsUgp2) promoter (2011), Mol. Biol. Rep., 38, 4291-4302.
[De Bruyn 2013] De Bruyn, F.; Beauprez, J.; Maertens, J.; Soetaert, W.; De Mey, M. Unraveling the Leloir pathway of Bifidobacterium bifidum: significance of the uridylyltransferases (2013), Appl. Environ. Microbiol., 79, 7028-7035.
[Kawano 2014] Kawano, Y.; Sekine, M.; Ihara, M. Identification and characterization of UDP-glucose pyrophosphorylase in cyanobacteria Anabaena sp. PCC 7120 (2014), J. Biosci. Bioeng., 117, 531-538.
[Sharma 2020] Sharma, M.; Sharma, S.; Ray, P.; Chakraborti, A. Targeting Streptococcus pneumoniae UDP-glucose pyrophosphorylase (UGPase) in vitro validation of a putative inhibitor (2020), Drug Target Insights, 14, 26-33 .
[Bais 2018] Bais, V.; Batra, S.; Prakash, B. Identification of two highly promiscuous thermostable sugar nucleotidylyltransferases for glycorandomization (2018), FEBS J., 285, 2840-2855 .
[Zavala 2017] Zavala, A.; Kovacec, V.; Levin, G.; Moglioni, A.; Miranda, M.V.; Garcia, E.; Bonofiglio, L.; Mollerach, M. Screening assay for inhibitors of a recombinant Streptococcus pneumoniae UDP-glucose pyrophosphorylase (2017), J. Enzyme Inhib. Med. Chem., 32, 203-207 .
[Balan 2018] Balan, D.; Tokas, J.; Singal, H.R. UDP-glucose pyrophosphorylase Isolation, purification and characterization from developing thermotolerant wheat (Triticum aestivum) grains (2018), Protein Expr. Purif., 148, 68-77 .